GMP biosynthesis via salvage pathway in Streptococcus pyogenes serotype M6 (strain ATCC BAA-946 / MGAS10394)

Class: Purine metabolism

Sub-pathway: GMP from guanine
Step 1 of 1: Hypoxanthine-guanine phosphoribosyltransferase, gene hpt (M6_Spy0012), UniProt Q5XEL6, EC 2.4.2.8
  hypoxanthine + 5-phospho-alpha-D-ribose 1-diphosphate => IMP + diphosphate [RHEA:17973]
  guanine + 5-phospho-alpha-D-ribose 1-diphosphate => GMP + diphosphate [RHEA:25424]
  Cofactors: Mg(2+)
  Location: Cytoplasm
  Evidence for the pathway: by similarity
